L-homocysteine biosynthesis in Burkholderia thailandensis (strain ATCC 700388 / DSM 13276 / CCUG 48851 / CIP 106301 / E264)

Class: Amino-acid biosynthesis

Sub-pathway: L-homocysteine from S-adenosyl-L-homocysteine
Step 1 of 1: Adenosylhomocysteinase, gene ahcY (BTH_I3165), UniProt Q2STU0, EC 3.13.2.1
  S-adenosyl-L-homocysteine + H2O = L-homocysteine + adenosine [RHEA:21708]
  Cofactors: NAD(+)
  Location: Cytoplasm
  Evidence for the pathway: by sequence model
